EC 2.3.3.21: (R)-citramalate synthase

Reaction catalysed:
- pyruvate + acetyl-CoA + H2O = (3R)-citramalate + CoA + H(+)
Comments:
- One of the enzymes involved in a pyruvate-derived pathway for isoleucine biosynthesis that is found in some bacterial and archaeal species.
- The enzyme can be inhibited by isoleucine, the end-product of the pathway, but not by leucine.
- The enzyme is highly specific for pyruvate as substrate, as the 2-oxo acids 3-methyl-2-oxobutanoate, 2-oxobutanoate, 4-methyl-2-oxopentanoate, 2-oxohexanoate and 2-oxoglutarate cannot act as substrate.
- Formerly EC 2.3.1.182.
Class: Transferases (EC 2.-.-.-) > Acyltransferases (EC 2.3.-.-) > Acyl groups converted into alkyl groups on transfer (EC 2.3.3.-)
Rhea reactions: pyruvate + acetyl-CoA + H2O = (3R)-citramalate + CoA + H(+) (RHEA:19045)
Cofactors recorded on its proteins: Mn(2+) (1)
Pathways recorded on its proteins:
- Amino-acid biosynthesis; L-isoleucine biosynthesis; 2-oxobutanoate from pyruvate (15)

Swiss-Prot proteins (15 in 15 organisms):
- Aquifex aeolicus (strain VF5): cimA (O66682)
- Archaeoglobus fulgidus (strain ATCC 49558 / DSM 4304 / JCM 9628 / NBRC 100126 / VC-16): cimA (O29305)
- Geobacter sulfurreducens (strain ATCC 51573 / DSM 12127 / PCA): cimA (Q74C76)
- Leptospira interrogans serogroup Icterohaemorrhagiae serovar Lai (strain 56601): cimA (Q8F3Q1)
- Methanocaldococcus jannaschii (strain ATCC 43067 / DSM 2661 / JAL-1 / JCM 10045 / NBRC 100440) (Methanococcus jannaschii): cimA (Q58787)
- Methanoculleus marisnigri (strain ATCC 35101 / DSM 1498 / JR1): cimA (A3CUF2)
- Methanopyrus kandleri (strain AV19 / DSM 6324 / JCM 9639 / NBRC 100938): cimA (Q8TYM1)
- Methanosarcina acetivorans (strain ATCC 35395 / DSM 2834 / JCM 12185 / C2A): cimA (Q8TJJ1)
- Methanosarcina mazei (strain ATCC BAA-159 / DSM 3647 / Goe1 / Go1 / JCM 11833 / OCM 88) (Methanosarcina frisia): cimA (P58966)
- Methanosphaerula palustris (strain ATCC BAA-1556 / DSM 19958 / E1-9c): cimA (B8GEI1)
- Methanothermobacter thermautotrophicus (strain ATCC 29096 / DSM 1053 / JCM 10044 / NBRC 100330 / Delta H) (Methanobacterium thermoautotrophicum): cimA (O26819)
- Streptomyces coelicolor (strain ATCC BAA-471 / A3(2) / M145): cimA (O86511)
- Sulfolobus acidocaldarius (strain ATCC 33909 / DSM 639 / JCM 8929 / NBRC 15157 / NCIMB 11770): cimA (Q4J6H1)
- Synechocystis sp. (strain ATCC 27184 / PCC 6803 / Kazusa): cimA (P74269)
- Thermotoga maritima (strain ATCC 43589 / DSM 3109 / JCM 10099 / NBRC 100826 / MSB8): cimA (Q9WZ22)
